Butylated Hydroxytoluene
Cricetulus griseus, Comparative Toxicogenomics Database, MeSH D002084

Interactions in context:
- Butylated Hydroxytoluene inhibits the reaction [7-ketocholesterol results in increased expression of H2AX protein] (PMID 33017620)
- Butylated Hydroxytoluene inhibits the reaction [7-ketocholesterol results in increased mutagenesis of HPRT1 gene] (PMID 33017620)

Effects on cell and tissue processes:
- Butylated Hydroxytoluene inhibits the reaction [7-ketocholesterol results in increased cellular response to DNA damage stimulus], in CHO Cells (PMID 33017620)
- Butylated Hydroxytoluene inhibits the reaction [[7-ketocholesterol affects lipid catabolic process] which results in increased abundance of Malondialdehyde], in CHO Cells (PMID 33017620)
